MNXR176901: RXN-621.c

Reaction: NADH + dibenzothiophene + H(+) + O2 = dibenzothiophene 5-oxide + NAD(+) + H2O
Mass and charge balanced.
EC numbers: 1.14.13.-

The same reaction in each source database:
- ModelSEED rxn24135 (RXN-621.c): NADH + O2 + H+ + Dibenzothiophene = H2O + NAD + DBTO
